MNXR171312: reaction in the MetaNetX namespace

Reaction: AH2 (MNXM1105763) + 1,1'-dihydroxy-3,4-didehydro-1,2-dihydrolycopene (MNXM31986) = A (MNXM35) + 1,1'-dihydroxy-1,1',2,2'-tetrahydrolycopene (MNXM4935)
Not balanced or not checked.

The same reaction in each source database:
- Rhea 59444: 1,1'-dihydroxy-1,1',2,2'-tetrahydrolycopene + A = 1,1'-dihydroxy-3,4-didehydro-1,2-dihydrolycopene + AH2
